N4bp3 (MGI:MGI:2442218)
GO-CAM causal activity model. Organism: Mus musculus.

Annotated activities:
- N4bp3 has no recorded biological process [no data found: GO_REF:0000015]
- N4bp3 has protein binding; input Nedd4 [physical interaction: PMID 11717310]
Other statements:
- N4bp3 (located in cytoplasmic vesicle) [direct assay: PMID 11717310]